Possible Homo sapiens genes, matched automatically to the figure's text: JUN, ROR2, DAAM1, RHOA, CDC42
Possible Mus musculus genes, matched automatically to the figure's text: pcp, Jun, Ror2, Daam1, Rhoa, Cdc42

Caption: Wnt/β-Catenin-independent signaling. Two non-canonical β-catenin-independent Wnt signaling pathways have been reported, both of which are activated by binding of a Wnt ligand to Fz proteins and their co-receptor tyrosine kinase-like orphan receptor 2 (ROR2) to activate Dishevelled (Dvl). (a) The planar cell polarity (PCP) pathway mediates cell adhesion, migration, and cytoskeleton organization. Activation of a trimeric G protein induces activation of Dvl and DAAM, which downstream activate the small GTPases RHOA and RAC-1 and the kinases JUN (JNK) and ROCK. The signal is amplified by the activation of JNK, which phosphorylates the transcription factors AP-1 and JUN that translocate into the nucleus and regulate gene expression. (b) The Wnt/Ca2+signaling pathway is mediated by G proteins with activation of phospholipase C, leading to hydrolysis of PIP2 to DAG and IP3. IP3 induces the diffusion of Ca2+ ions from within the compartments in which they are stored into the cytoplasm to activate calcineurin and CAMKII. Intracellular calcium and DAG activate protein kinase C (PKC) by increasing calcineurin activity, which causes translocation of the transcriptional factor NFAT into the nucleus and target genes transcription.
Paper: Targeting Wnt/β-Catenin Pathways in Primary Liver Tumours: From Microenvironment Signaling to Therapeutic Agents. Federico Selvaggi, et al. Cancers (Basel). 2022 Apr;14(8):1912. PMC9024538, F2
Pathway figure: Targeting Wnt/Beta-Catenin Pathways in Primary Liver Tumours: From Microenvironment Signaling to Therapeutic Agents
